Candidate Homo sapiens genes, from OCR of the figure and alias matching: TRIM33, ERBB4, EPHB2, MAPK1, MAPK3, PIK3CA, PIK3CB, PIK3CD, PIK3CG, PIK3R3, PIK3R4, PIK3R5, PIK3R6, PIK3R1, PIK3R2

Caption: In non-canonical forward signalling (bottom cell, right-hand pathway), the carboxy-terminal fragment (ErbB4-CTF) is cleaved by γ-secretase to produce ErbB4-intracellular domain (ErbB4-ICD), which can translocate to the nucleus to regulate gene expression. When it is overexpressed in transfected cells, ErbB4-ICD interacts with several transcriptional regulators, including Eto2, STAT5, Mdm2 and YAP, to mediate the transcriptional activation or repression of heterologous promoters (not shown), , , , , . This interaction might require the phosphorylation of either ErbB4-ICD or the transcriptional regulator and/or the kinase activity of the ICD domain. For example, neuregulin 1 (NRG1) stimulation promotes the association of ErbB4-ICD with TAB2, an adaptor protein, in an ErbB4 kinase-domain-dependent manner. TAB2 also interacts with the nuclear receptor co-repressor, N-CoR, to form a ternary complex that, upon translocation into the nucleus, represses the transcription of genes that are required for the differentiation of neural precursor cells into astrocytes. Backward signalling (top cell) by pro-NRG1 can proceed by two mechanisms. First, the C-terminal fragment of pro-NRG1 (NRG1-CTF), which is generated by extracellular cleavage, can be cleaved again by γ-secretase to generate NRG1-intracellular domain (NRG1-ICD), which can relocate into the nucleus to regulate gene transcription (left-hand pathway). Second, ErbB4 or ecto-ErbB4, which is released by extracellular cleavage, can serve as a ligand for pro-NRG1 or Type III NRG1, which function as receptors (right-hand pathway). It is unknown whether this interaction alters the phosphorylation of pro-NRG1 itself or whether it alters the activation of an intracellular kinase or phosphatase in pro-NRG1-expressing cells. Precisely how the signals are transduced also remains unknown. The cytoplasmic tail of pro-NRG1 interacts with the non-receptor protein kinase LIM kinase 1 (LIMK1), . This kinase has been shown to regulate actin dynamics in many cell types, including neurons. Interestingly, NRG1-ICD is required for NRG1 function in vivo. Treatment of Type III NRG1-expressing neurons with a mixture of ecto-ErbB2 and ecto-ErbB4 promotes neuronal survival in vitro and alters the expression of several apoptotic genes (not shown). Canonical forward signalling (bottom cell, left-hand pathway) is explained in detail in .
Paper: Neuregulin 1 in neural development, synaptic plasticity and schizophrenia. Lin Mei, et al. Nat Rev Neurosci. ;9(6):437-452. PMC2682371, F4
Pathway figure: Neuregulin 1 in neural development, synaptic plasticity and schizophrenia
